L-sepiapterin + hnu + 2 O2 + H2O = 2-amino-4-oxopteridine-6-carboxylate + acetaldehyde + 2 H2O2 + H(+)
Rhea reaction RHEA:83643

Left side:
- L-sepiapterin: CHEBI:194527; formula C9H11N5O3, charge 0; SMILES C[C@H](O)C(=O)C1=Nc2c(nc(N)[nH]c2=O)NC1
- hnu [photon]: CHEBI:30212
- H2O [water]: CHEBI:15377; formula H2O, charge 0; SMILES O
- 2 x O2 [dioxygen]: CHEBI:15379; formula O2, charge 0; SMILES O=O
Right side:
- 2-amino-4-oxopteridine-6-carboxylate [2-amino-4-oxo-6-pteridinecarboxylate(1−)]: CHEBI:232624; formula C7H4N5O3, charge -1; SMILES Nc1nc2ncc(C(=O)[O-])nc2c(=O)[nH]1
- acetaldehyde: CHEBI:15343; formula C2H4O, charge 0; SMILES CC=O
- H(+) [hydron]: CHEBI:15378; formula H, charge 1; SMILES [H+]
- 2 x H2O2 [hydrogen peroxide]: CHEBI:16240; formula H2O2, charge 0; SMILES OO
Reaction SMILES (left to right): C[C@H](O)C(=O)C1=NC2=C(N=C(N)NC2=O)NC1.O=O.O=O.[H]O[H]>>N/C1=N/C2=NC=C(C(=O)[O-])N=C2C(=O)N1.[H]C(C)=O.[H]OO[H].[H]OO[H].[H+]
Status: approved, chemically balanced.
Comment: This reaction can occur spontaneously in the presence of UV light.

Literature: PMID:11944885
